Kinetic measurements of one enzymatic reaction
Heliothis virescens: Hydrolases (EC 3), P86355. Source: The biochemical basis for L-canavanine tolerance by the tobacco budworm Heliothis virescens (Noctuidae) (PMID 9122181).
  forward direction; tissue midgut

Reaction: H2O + Canavanine <-> L-Homoserine + Hydroxyguanidine (SABIO-RK)